# NDP-glucose:D-fructose 2-alpha-D-glucosyltransferase
KEGG reaction R07256

Equation
NDP-glucose + D-Fructose <=> NDP + Sucrose

Compounds
* Sucrose (C00089, C12H22O11)
* NDP (C00454, C5H11O10P2R)
* D-Fructose (C10906, C6H12O6)
* NDP-glucose (C15541, C11H21O15P2R)

Substrate-product pairs
* NDP / NDP-glucose (RC00005)
* Sucrose / D-Fructose (RC01800)

Enzymes
* sucrose synthase (EC 2.4.1.13)

Cross-references
* RHEA: 16244
